Reaction: acetyl-CoA (MNXM1104266) + N-acetylneuraminate (MNXM1106046) = N-acetyl-9-O-acetylneuraminate (MNXM1364460) + CoA (MNXM727276)
Mass and charge balanced.

The same reaction in each source database:
- KEGG: Acetyl-CoA + N-Acetylneuraminate <=> CoA + N-Acetyl-9-O-acetylneuraminate
- MetaCyc: N-acetylneuraminate + acetyl-CoA => N-acetyl-9-O-acetylneuraminate + coenzyme A
- ModelSEED: Acetyl-CoA + Neu5Ac = CoA + N-Acetyl-9-O-acetylneuraminate

Names: acetyl-CoA:N-acetylneuraminate 9-O-acetyltransferase; Acetyl-CoA:N-acetylneuraminate 9-O-acetyltransferase; N-acetylneuraminate 7(8)-O-acetyltransferase; N-acetylneuraminate 7,8-O-acetyltransferase; N-acetylneuraminate 7-O(or 9-O)-acetyltransferase; N-acetylneuraminate O7-(or O9-)acetyltransferase; R01808; acetyl-CoA:N-acetylneuraminate 7-O(or 9-O)-acetyltransferase; acetyl-CoA:N-acetylneuraminate-7- and/or 8-O-acetyltransferase; acetyl-CoA:N-acetylneuraminate-7- or 8-O-acetyltransferase; acetyl-CoA:N-acetylneuraminate-9(7)-O-acetyltransferase; acetyl-CoA:N-acetylneuraminate-9(or 7)-O-acetyltransferase; glycoprotein 7(9)-O-acetyltransferase; sialate O-acetyltransferase; RXN-7864.c; N-acetylneuraminate 9-O-acetyltransferase
EC numbers: 2.3.1.45 (N-acetylneuraminate 9-O-acetyltransferase)
Source identifiers: KEGG R01808, MetaCyc RXN-7864, ModelSEED rxn01320, ModelSEED rxn24487
MetaNetX MNXR192090
